MNXR132792: beta-glucuronidase

Reaction: alpha-D-glucuronic acid + H(+) + 4-nitrophenol = p-Nitrophenyl-beta-D-glucuronide + H2O
Mass and charge balanced.
Compounds:
- alpha-D-glucuronic acid (MNXM15881; chebi:42717), C6H10O7, charge 0, SMILES O=C(O)[C@H]1O[C@H](O)[C@H](O)[C@@H](O)[C@@H]1O
- H(+) (MNXM1; mnx:PROTON), H, charge 1, SMILES [H+]
- 4-nitrophenol (MNXM526; chebi:57917), C6H4NO3, charge -1, SMILES O=[N+]([O-])C1=CC=C([O-])C=C1
- p-Nitrophenyl-beta-D-glucuronide (MNXM739320; sabiorkM:18853), C12H13NO9, charge 0, SMILES O=C(O)C1OC(OC2=CC=C([N+](=O)[O-])C=C2)C(O)C(O)C1O
- H2O (WATER; mnx:WATER), H2O, charge 0, SMILES [H]O[H]
EC numbers: 3.2.1.31 (beta-glucuronidase)

The same reaction in each source database:
- SABIO-RK 6560: H2O + p-Nitrophenyl-beta-D-glucuronide = D-Glucuronate + p-Nitrophenol
